Relations of Homo sapiens COX7A2L in Comparative Toxicogenomics Database, through Pathway Commons
This database curates links between chemicals and genes. Its gene-to-gene pairs are inferred by rule, often only because both genes are linked to the same chemical, so the cited papers may not show a direct effect.

COX7A2L has its expression controlled by ESR2 [PMID 20884965]; PON1 [PMID 21673326].
COX7A2L has its state changed by AQP7 [PMID 11972053, 32406909]; AQP9 [PMID 11972053, 19341753, 32406909]; AS3MT [PMID 28537708, 32406909]; CTSL [PMID 23968587, 32406909]; GSTO1 [PMID 16930657, 32406909]; PNP [PMID 12928150, 19248796, 32406909]; SLCO1B1 [PMID 16479312, 32406909].
COX7A2L is affected by 17beta-estradiol [PMID 17266178]; 2,3,7,8-tetrachlorodibenzodioxine [PMID 23152189]; CD437 [PMID 12958071]; Zinc deficiency [PMID 22171008]; arsenite(3-) [PMID 32406909]; bisphenol A [PMID 37567409]; chloropicrin [PMID 26352163]; copper(II) sulfate [PMID 19549813]; crocidolite asbestos [PMID 29523930]; cyclosporin A [PMID 25562108]; daidzein [PMID 17266178]; dicrotophos [PMID 28302478]; doxorubicin [PMID 29803840]; genistein [PMID 17266178, 20884965]; ivermectin [PMID 32959892]; lipopolysaccharide [PMID 31059760]; ochratoxin A [PMID 17316727]; paracetamol [PMID 25704631, 31059760]; perfluorohexanesulfonic acid [PMID 25812627]; perfluorooctane-1-sulfonic acid [PMID 25812627]; testosterone [PMID 33359661].
COX7A2L is in a complex with G3BP1.